Energy landscapes featuring unique pathway selections of Janus dendrimer self-assemblies
Dynamic pathways in energy landscapes guiding supramolecular Janus dendrimer self-assemblies between lamellar and cubic architectures. Jiabin Luan, et al. Nat Commun. 2025;16(NA). PMC12397278, F1

a Design of molecular building blocks with increased packing parameter for energy-favorable inverse cubic structures. b Free energy landscapes of Janus dendrimer assemblies with distinct pathway selections, leading to multiple energy states (I–IV) at room temperature (R.T.)
